probable chaperone (PA3365); also called amiB

Organism: Pseudomonas aeruginosa PAO1
Location: Cytoplasmic
Specific function: ATP binding

Gene Ontology:
Function: ATP binding